A KEGG ortholog group

[Functional classification]
  KEGG Orthology (KO) > Brite Hierarchies > Protein families: genetic information processing > Ubiquitin system
  Ubiquitin system > Deubiquitinating enzyme (DUB) > UBL-specific proteases (ULPs) > COP9 signalosome (CSN) complex

The ortholog described above: COP9 signalosome complex subunit 2
KEGG ortholog K12176
Symbol: COPS2, CSN2, TRIP15

[Genes in model organisms]
  Homo sapiens (human): COPS2
  Mus musculus (house mouse): Cops2
  Drosophila melanogaster (fruit fly): alien
  Caenorhabditis elegans (nematode): csn-2
  Arabidopsis thaliana (thale cress): FUS12
  Rattus norvegicus (rat): Cops2
  Danio rerio (zebrafish): cops2
  Schizosaccharomyces pombe (fission yeast): csn2
  Oryza sativa japonica (Japanese rice): P0003H10.3

[References]
  Groisman R et al. The ubiquitin ligase activity in the DDB2 and CSA complexes is differentially regulated by the COP9 signalosome in response to DNA damage. Cell 113:357-67 (2003) doi:10.1016/S0092-8674(03)00316-7
